EC 1.1.1.398: 2-glutathionyl-2-methylbut-3-en-1-ol dehydrogenase (BRENDA)
Reaction: 2-(glutathion-S-yl)-2-methylbut-3-en-1-ol + 2 NAD+ + H2O = 2-(glutathion-S-yl)-2-methylbut-3-enoate + 2 NADH + 2 H+
Class: Oxidoreductases > Acting on the CH-OH group of donors > With NAD+ or NADP+ as acceptor
Synonyms: 4-hydroxy-3-glutathionyl-3-methylbut-1-ene dehydrogenase, isoH
MetaCyc pathways: isoprene degradation

Protein:
- Rhodococcus sp. AD45 [Van Hylckama Vlieg 1999]

Substrates and products:
- no NADH formation is observed when GSH, methanol, ethanol, glycerol, 2-methylbutanol, 3-methyl-butanol, 1-hydroxy-3-methyl-3-butene, or 1,2-dihydroxy-2-methyl-3-butene are used as a substrate. The conjugates of GSH with 1,2-epoxybutane and 1,2-epoxyhexane are also not substrates; Rhodococcus sp. AD45 [Van Hylckama Vlieg 1999]
- 1-hydroxy-2-glutathionyl-2-methyl-3-butene + NAD+ -> N-(2-methyl-1-oxobut-3-en-2-yl)-L-gamma-glutamyl-L-cysteinylglycine + NADH + H+; Rhodococcus sp. AD45 [Van Hylckama Vlieg 1999]
- 2-glutathionyl-2-methyl-3-butenal + NAD+ + H2O -> 2-glutathionyl-2-methyl-3-butenoic acid + NADH + H+; Rhodococcus sp. AD45 [Van Hylckama Vlieg 1999]

Cofactors:
- NAD+; Rhodococcus sp. AD45 [Van Hylckama Vlieg 1999]

KM:
- 0.07 mM for NAD+ (at pH 10.0 and 30°C); Rhodococcus sp. AD45 [Van Hylckama Vlieg 1999]
- 1.4 mM for 1-hydroxy-2-glutathionyl-2-methyl-3-butene (at pH 10.0 and 30°C); Rhodococcus sp. AD45 [Van Hylckama Vlieg 1999]

Specific activity:
- 18 µmol/min/mg (after 6.2fold purification, at pH 10.0 and 30°C); Rhodococcus sp. AD45 [Van Hylckama Vlieg 1999]
- 2.9 µmol/min/mg (crude extract, at pH 10.0 and 30°C); Rhodococcus sp. AD45 [Van Hylckama Vlieg 1999]

Subunits:
- homodimer (2 * 25000, SDS-PAGE); Rhodococcus sp. AD45 [Van Hylckama Vlieg 1999]

Molecular weight:
- 25000 Da (2 * 25000, SDS-PAGE); Rhodococcus sp. AD45 [Van Hylckama Vlieg 1999]

pH optimum:
- 9-10; Rhodococcus sp. AD45 [Van Hylckama Vlieg 1999]

Purification:
- Blue Sepharose column chromatography, DE52 column chromatography, and Sephacryl S-300 gel filtration; Rhodococcus sp. AD45 [Van Hylckama Vlieg 1999]

References:
[Van Hylckama Vlieg 1999] Van Hylckama Vlieg, J.; Kingma, J.; Kruizinga, W.; Janssen, D. Purification of a glutathione S-transferase and a glutathione conjugate-specific dehydrogenase involved in isoprene metabolism in Rhodococcus sp. strain AD45 (1999), J. Bacteriol., 181, 2094-2101.